Compound: 1,2-Dinitrobenzene
KEGG compound C14702
Also called: o-Dinitrobenzene

[Properties]
* Formula: C6H4N2O4
* Exact mass: 168.0171
* Mol weight: 168.11

[Cross-references]
* CAS: 528-29-0
* PubChem: 17395701
* ChEBI: 34053
* J-GLOBAL: J1.209B
